Reaction: Reduced glutathione + 2-(S-Glutathionyl)acetyl chloride <-> HCl + 2-(S-Glutathionyl)acetyl glutathione (SABIO-RK)